Relations of Homo sapiens CYP51A1P3 in Comparative Toxicogenomics Database, through Pathway Commons

CYP51A1P3 is affected by S-(1,2-dichlorovinyl)-L-cysteine [PMID 35811015].